Pathway figure: MAH and MAB common enzymes associated with metabolic pathways
Paper: Exposure of Mycobacterium abscessus to Environmental Stress and Clinically Used Antibiotics Reveals Common Proteome Response among Pathogenic Mycobacteria. Rajoana Rojony, et al. Microorganisms. 2020 May;8(5):698. PMC7285101, F8
Automatic matches of the figure's words to Homo sapiens gene names (unchecked): CAVIN4, TRIM54

Caption: MAH and MAB common enzymes associated with metabolic pathways. (A) Peptidoglycan biosynthesis pathway upregulated under anaerobic and biofilm conditions, and during exposure with antibiotics. (B) Pantothenate and CoA biosynthesis and (C) Nitrogen metabolism pathways upregulated under anaerobic and biofilm conditions. MAB and MAH homologous proteins are listed. MAB proteins are marked in blue and MAH in red.
